Published model iCR744: Glycolysis / Gluconeogenesis
Organism: an organism that the file does not name
16 reactions and 20 genes.
The model file names no subsystems; reactions are grouped by the subsystem or pathway that their identifiers have in BiGG, VMH, KEGG or MetaCyc, so a group may be only a fragment of its pathway.

1. glucose-6-phosphate isomerase (PGI), EC 5.3.1.9
   g6p <-> f6p  (cytoplasm)
   Genes: Rfer_1127

2. phosphofructokinase (PFK), EC 2.7.1.11
   atp + f6p -> adp + fdp + h  (cytoplasm)
   Genes: Rfer_1479

3. fructose-bisphosphate aldolase (FBA), EC 4.1.2.13
   fdp <-> dhap + g3p  (cytoplasm)
   Genes: Rfer_0204

4. triose-phosphate isomerase (TPI), EC 5.3.1.1
   dhap <-> g3p  (cytoplasm)
   Genes: Rfer_1491

5. glyceraldehyde-3-phosphate dehydrogenase (NAD) (GAPD), EC 1.2.1.12, 1.2.1.59
   g3p + nad + pi <-> 13dpg + h + nadh  (cytoplasm)
   Genes: Rfer_4111

6. acylphosphatase (ACYP), EC 3.6.1.7
   13dpg + h2o -> 3pg + h + pi  (cytoplasm)
   Genes: Rfer_1453

7. phosphoglycerate mutase (PGM), EC 5.4.2.1, 5.4.2.11, 5.4.2.12
   3pg <-> 2pg  (cytoplasm)
   Genes: Rfer_1309

8. enolase (ENO), EC 4.2.1.11
   2pg <-> h2o + pep  (cytoplasm)
   Genes: Rfer_2650

9. pyruvate kinase (PYK), EC 2.7.1.40
   adp + h + pep -> atp + pyr  (cytoplasm)
   Genes: Rfer_0205

10. pyruvate dehydrogenase (PDH), EC 1.2.1, 1.2.1.51, 1.2.4.1
   coa + nad + pyr -> accoa + co2 + nadh  (cytoplasm)
   Genes: Rfer_2214 or Rfer_2213 or Rfer_2212

11. phosphoenolpyruvate synthase (PPS), EC 2.7.9.2
   atp + h2o + pyr -> amp + 2 h + pep + pi  (cytoplasm)
   Genes: Rfer_2191

12. phosphoglycerate kinase (PGK), EC 2.7.2.3
   13dpg + adp <-> 3pg + atp  (cytoplasm)
   Genes: Rfer_3690 or Rfer_0816

13. fructose-bisphosphatase (FBP), EC 3.1.3.11
   fdp + h2o -> f6p + pi  (cytoplasm)
   Genes: Rfer_1393 or Rfer_2704

14. glycogen phosphorylase (GLCP)
   glycogen + pi -> g1p  (cytoplasm)
   Genes: Rfer_0511

15. glucose-1-phosphate adenylyltransferase (GLGC), EC 2.7.7.27
   atp + g1p + h -> adpglc + ppi  (cytoplasm)
   Genes: Rfer_0513

16. glycogen synthase (ADPGlc) (GLCS1), EC 2.4.1.21
   adpglc -> adp + glycogen + h  (cytoplasm)
   Genes: Rfer_0512